HTR6-MTOR complex
Homo sapiens, CORUM

5-HT6 receptors activate the mTOR pathway in HEK-293 cells via a mechanism requiring both the canonical phosphatidyl inositol 3-kinase/Akt/Rheb pathway and 5-HT6 receptor/mTOR physical interaction (PMID: 23027611).

Functions: G protein-coupled receptor signaling pathway; serotonin receptor signaling pathway; TOR signaling
Cell line: HEK-293 cells
Purification: coimmunoprecipitation
Reference: PMID 23027611

Subunits (2):
- HTR6 (5-hydroxytryptamine receptor 6): 5-hydroxytryptamine receptor 6
- MTOR (mechanistic target of rapamycin kinase): Serine/threonine-protein kinase mTOR
